Pathway: glycolysis
Organism: Pseudomonas putida (strain ATCC 700007 / DSM 6899 / JCM 31910 / BCRC 17059 / LMG 24140 / F1)

Class: Carbohydrate degradation

Sub-pathway: D-glyceraldehyde 3-phosphate and glycerone phosphate from D-glucose
Step 2 of 4: Glucose-6-phosphate isomerase, gene pgi (Pput_4566), UniProt A5W976, EC 5.3.1.9
  alpha-D-glucose 6-phosphate = beta-D-fructose 6-phosphate [RHEA:11816]
  Location: Cytoplasm
  Function: Catalyzes the reversible isomerization of glucose-6-phosphate to fructose-6-phosphate.
  Evidence for the pathway: by sequence model

Sub-pathway: D-glyceraldehyde 3-phosphate from glycerone phosphate
Step 1 of 1: Triosephosphate isomerase, gene tpiA (Pput_4581), UniProt A5W991, EC 5.3.1.1
  D-glyceraldehyde 3-phosphate = dihydroxyacetone phosphate [RHEA:18585]
  Location: Cytoplasm
  Evidence for the pathway: by sequence model

Sub-pathway: pyruvate from D-glyceraldehyde 3-phosphate
Step 2 of 5: Phosphoglycerate kinase, gene pgk (Pput_4836), UniProt A5W9Z6, EC 2.7.2.3
  (2R)-3-phosphoglycerate + ATP = (2R)-3-phospho-glyceroyl phosphate + ADP [RHEA:14801]
  Location: Cytoplasm
  Evidence for the pathway: by sequence model
Step 3 of 5: 2,3-bisphosphoglycerate-independent phosphoglycerate mutase, gene gpmI (Pput_4929), UniProt A5WA89, EC 5.4.2.12
  (2R)-2-phosphoglycerate = (2R)-3-phosphoglycerate [RHEA:15901]
  Cofactors: Mn(2+)
  Evidence for the pathway: by sequence model
